MNXR154575: Alginate secretion AlgE dependent

Reaction: D Mannuronate [side 1] = D Mannuronate [side 2]
Mass and charge balanced. Transport between compartments.

The same reaction in each source database:
- BiGG ALGSex11 (Alginate secretion AlgE dependent): D Mannuronate [extracellular] = D Mannuronate [periplasm]
- BiGG EX_manur_e (D Mannuronate exchange): D Mannuronate [model boundary] = D Mannuronate [extracellular]
